A drug group

## Class
Neuropsychiatric agent
DG02030  Anesthetics
DG01675  Local anesthetic

Name of this drug group: Phenol
KEGG drug group DG00301

## Members
D00033  Phenol (JP18/USP); Liquefied phenol (JP18); Phenol for disinfection (JP18)  <JP>
D06534  Phenolated water (JP18); Phenolated water for disinfection (JP18)  <JP>

## Comment
ATC code: C05BB05 D08AE03 N01BX03 R02AA19
